A KEGG ortholog group

Pathways:
  Longevity regulating pathway - worm (map04212)

Functional classification:
  KEGG Orthology (KO) > Brite Hierarchies > Protein families: metabolism > Protein kinases
  Enzymes > 2. Transferases > 2.7  Transferring phosphorus-containing groups > 2.7.12  Dual-specificity kinases (those acting on Ser/Thr and Tyr residues) > 2.7.12.2  mitogen-activated protein kinase kinase
  Protein kinases > Serine/threonine kinases: STE group > STE7 family

Name of this ortholog: dual specificity mitogen-activated protein kinase kinase JKK-1
KEGG ortholog K19763
Symbol: JKK1
EC: 2.7.12.2

Genes in model organisms:
  Caenorhabditis elegans (nematode): jkk-1

Cross-references:
  GO: 0004708

References:
  Kawasaki M et al. A Caenorhabditis elegans JNK signal transduction pathway regulates coordinated movement via type-D GABAergic motor neurons. EMBO J 18:3604-15 (1999) doi:10.1093/emboj/18.13.3604
